Fatty acid elongation in Plasmodium cynomolgi strain B
Subsystem of iAM_Pc455, a genome-scale metabolic model of Plasmodium cynomolgi strain B. It holds 2 reactions and 2 genes.
The model file names no subsystems; reactions are grouped by the subsystem or pathway that their identifiers have in BiGG, VMH, KEGG or MetaCyc, so a group may be only a fragment of its pathway.

1. Fatty acyl CoA synthase  n C160CoA (FAS160COA), EC 2.3.1.86
   3 H+ + Malonyl CoA + 2 NADPH + Tetradecanoyl-CoA (n-C14:0CoA) => CO2 + CoA + H2O + 2 NADP+ + Palmitoyl-CoA (n-C16:0CoA)  (cytosol)
   Genes: PCYB_072750 or PCYB_115050 or PCYB_072750
   MetaNetX MNXR99399

2. Fatty acyl CoA synthase  n C180CoA (FAS180COA), EC 2.3.1.86
   3 H+ + Malonyl CoA + 2 NADPH + Palmitoyl-CoA (n-C16:0CoA) => CO2 + CoA + H2O + 2 NADP+ + Stearoyl-CoA (n-C18:0CoA)  (cytosol)
   Genes: PCYB_072750 or PCYB_115050 or PCYB_072750
   MetaNetX MNXR99405